Regulog: BglR2 - Caulobacterales
Species: Caulobacterales
Database: RegPrecise 3
Biological process: Beta-glucosides utilization
Effector: Beta-glucoside; Glucose
Regulator family: LacI
Regulator type: Transcription factor
Regulation mode: repressor
Genomes: Caulobacter crescentus CB15 (8 genes); Caulobacter sp. K31 (6 genes); Caulobacter segnis ATCC 21756 (8 genes)
Most common sites: AAATGACAACGTTGACATTC, GAATGTCAACGTTGTCATTT, GGTTGACAACGTTGTCACGT, AAATGACAACGTTGACATTT, AAATGTCAACGTTGTCATTT, GCATGACATCGTTGTCGTCC

Regulated gene orthologs, most conserved first:
- omp(Bgl)2 (TonB-dependent uoter membrane transporter for beta-glucosides): 3 of 3 genomes (CC0970, Caul_2142, Cseg_3734)
- thl2 (tryptophan halogenase, putative): 3 of 3 genomes (CC0971, Caul_2143, Cseg_3733)
- thl3 (tryptophan halogenase, putative): 3 of 3 genomes (CC0972, Caul_2144, Cseg_3732)
- bglR2 (Transcriptional regulator of beta-glucoside utilization, LacI family): 3 of 3 genomes (CC0969, Caul_2141, Cseg_3735)
- bglX2 (Beta-glucosidase (EC 3.2.1.21)): 3 of 3 genomes (CC0968, Caul_2140, Cseg_3736)
- glcT (Predicted glucose transporter in beta-glucoside utilization gene cluster): 3 of 3 genomes (CC1103, Caul_1420, Cseg_1232)
- bglX3 (Beta-glucosidase (EC 3.2.1.21)): 2 of 3 genomes (CC1105, Cseg_1234)
